Hepatoblast differentiation during liver regeneration enabled by hdac1 Drer
Organism: Danio rerio
Type: Gene Ontology causal activity model
Gene products: hdac1

Activities:
1. activity of hdac1 [mutant phenotype: PMID 30267710]
   is causally upstream of or within liver regeneration [mutant phenotype: PMID 30267710]